Reaction: hexanoyl-CoA (MNXM1103616) + cholesterol (MNXM726122) = hexanoyl-cholesterol (MNXM526254) + CoA (MNXM727276)
Mass and charge balanced.

The same reaction in each source database:
- MetaCyc: hexanoyl-CoA + cholesterol => cholesteryl hexanoate + coenzyme A

Names: sterol O-acyltransferase
EC numbers: 2.3.1.26 (sterol O-acyltransferase)
Source identifiers: MetaCyc RXN-20224
MetaNetX MNXR164664
